SPTAN1: innate immunity interactions
Curated in InnateDB. Organism: Homo sapiens.

- GRK5 physically associates with SPTAN1 (physical association). pull down, epithelial cell, breast adenocarcinoma cell line, PMID 22952844